MNXR168253: reaction in the MetaNetX namespace

Reaction: uridine(54/55) in tRNA = pseudouridine(54/55) in tRNA
Not balanced or not checked.

The same reaction in each source database:
- Rhea 42964: uridine(54/55) in tRNA = pseudouridine(54/55) in tRNA
